NOC 18
Homo sapiens, Comparative Toxicogenomics Database, MeSH C093285

NOC 18 results in increased expression of mRNA:
- COL1A2, IBSP, SPP1 (PMID 22543296)

NOC 18 results in decreased expression of protein:
- CASP2 (PMID 10190147)

Interactions in context:
- 1H-(1,2,4)oxadiazolo(4,3-a)quinoxalin-1-one inhibits the reaction [NOC 18 results in increased expression of COL1A2 mRNA] (PMID 22543296)
- NOC 18 inhibits the reaction [Phenytoin results in increased expression of CYP2B6 protein] (PMID 18206661)
- NOC 18 inhibits the reaction [Phenytoin results in increased expression of CYP2E1 mRNA] (PMID 18206661)
- NOC 18 inhibits the reaction [Phenytoin results in increased expression of CYP3A4 mRNA] (PMID 18206661)
- 1H-(1,2,4)oxadiazolo(4,3-a)quinoxalin-1-one inhibits the reaction [NOC 18 results in increased expression of IBSP mRNA] (PMID 22543296)
- 1H-(1,2,4)oxadiazolo(4,3-a)quinoxalin-1-one inhibits the reaction [NOC 18 results in increased expression of SPP1 mRNA] (PMID 22543296)
